A KEGG organism pathway
Organism: Homo sapiens (human) (Eukaryotes > Animals > Mammals > Primates)

Reactions
* 2-Oxo-3-hydroxy-4-phosphobutanoate <=> O-Phospho-4-hydroxy-L-threonine. O-Phospho-4-hydroxy-L-threonine + 2-Oxoglutarate <=> 2-Oxo-3-hydroxy-4-phosphobutanoate + L-Glutamate (R05085, EC 2.6.1.52). Catalysed by phosphoserine aminotransferase: PSAT1 (29968).
* Pyridoxine phosphate => Pyridoxal phosphate. Pyridoxine phosphate + Oxygen <=> Hydrogen peroxide + Pyridoxal phosphate (R00278, EC 1.4.3.5). Catalysed by pyridoxamine 5'-phosphate oxidase: PNPO (55163).
* Pyridoxal => Pyridoxal phosphate. ATP + Pyridoxal <=> ADP + Pyridoxal phosphate (R00174, EC 2.7.1.35). Catalysed by pyridoxine kinase: PDXK (8566).
* Pyridoxal phosphate => Pyridoxal. Pyridoxal phosphate + H2O <=> Pyridoxal + Orthophosphate (R00173, EC 3.1.3.74). Catalysed by pyridoxal phosphatase: PDXP (57026); pyridoxal phosphate phosphatase PHOSPHO2: PHOSPHO2 (493911).
* Pyridoxal => 4-Pyridoxate. Pyridoxal + Oxygen + H2O <=> 4-Pyridoxate + Hydrogen peroxide (R01709, EC 1.2.3.1). Catalysed by aldehyde oxidase: AOX1 (316).
* Pyridoxine <=> Pyridoxal. Pyridoxine + Oxygen <=> Pyridoxal + Hydrogen peroxide (R01711, EC 1.4.3.5). Catalysed by pyridoxamine 5'-phosphate oxidase: PNPO.
* Pyridoxine => Pyridoxine phosphate. ATP + Pyridoxine <=> ADP + Pyridoxine phosphate (R01909, EC 2.7.1.35). Catalysed by pyridoxine kinase: PDXK.
* Pyridoxine phosphate => Pyridoxine. Pyridoxine + Orthophosphate <=> Pyridoxine phosphate + H2O (R01911, EC 3.1.3.74). Catalysed by pyridoxal phosphatase: PDXP; pyridoxal phosphate phosphatase PHOSPHO2: PHOSPHO2.
* Pyridoxamine phosphate => Pyridoxal phosphate. Pyridoxamine phosphate + H2O + Oxygen <=> Pyridoxal phosphate + Ammonia + Hydrogen peroxide (R00277, EC 1.4.3.5). Catalysed by pyridoxamine 5'-phosphate oxidase: PNPO.
* Pyridoxamine <=> Pyridoxal. Pyridoxamine + H2O + Oxygen <=> Pyridoxal + Ammonia + Hydrogen peroxide (R01710, EC 1.4.3.5). Catalysed by pyridoxamine 5'-phosphate oxidase: PNPO.
* Pyridoxamine => Pyridoxamine phosphate. ATP + Pyridoxamine <=> ADP + Pyridoxamine phosphate (R02493, EC 2.7.1.35). Catalysed by pyridoxine kinase: PDXK.
* Pyridoxamine phosphate => Pyridoxamine. Pyridoxamine + Orthophosphate <=> Pyridoxamine phosphate + H2O (R02494, EC 3.1.3.74). Catalysed by pyridoxal phosphatase: PDXP; pyridoxal phosphate phosphatase PHOSPHO2: PHOSPHO2.

Compounds on the reference map, across all species
Pyridoxal phosphate; L-Glutamine; D-Ribose 5-phosphate; D-Glyceraldehyde 3-phosphate; Succinate semialdehyde; Pyridoxal; Glycolaldehyde; D-Erythrose 4-phosphate; Pyridoxine; Pyridoxamine; Pyridoxine phosphate; Pyridoxamine phosphate; 4-Pyridoxate; 4-Pyridoxolactone; 2-(Acetamidomethylene)succinate; 3-Hydroxy-2-methylpyridine-5-carboxylate; 4-Phospho-D-erythronate; 2-(Hydroxymethyl)-4-oxobutanoate; 3-Hydroxy-2-methylpyridine-4,5-dicarboxylate; 2-(Hydroxymethyl)-3-(acetamidomethylene)succinate; 3-Hydroxy-4-hydroxymethyl-2-methylpyridine-5-carboxylate; 2-Methyl-3-hydroxy-5-formylpyridine-4-carboxylate; Isopyridoxal; 5-Pyridoxolactone; 2-Oxo-3-hydroxy-4-phosphobutanoate; O-Phospho-4-hydroxy-L-threonine; 4-Hydroxy-L-threonine; 2-Amino-3-oxo-4-phosphonooxybutyrate; 3-Amino-2-oxopropyl phosphate

The pathway described above: Vitamin B6 metabolism - Homo sapiens (human)
KEGG pathway hsa00750
Class: Metabolism > Metabolism of cofactors and vitamins

Related pathways
* Glycolysis / Gluconeogenesis; Pentose phosphate pathway; Glyoxylate and dicarboxylate metabolism; Butanoate metabolism; Thiamine metabolism

References
* Tazoe M et al. Biosynthesis of vitamin B(6) in rhizobium. J Biol Chem 275:11300-5 (2000) doi:10.1074/jbc.275.15.11300
* Yang Y et al. Involvement of the gapA- and epd (gapB)-encoded dehydrogenases in pyridoxal 5'-phosphate coenzyme biosynthesis in Escherichia coli K-12. J Bacteriol 180:4294-9 (1998) PMID:9696782
* Yeh JI et al. Multistate binding in pyridoxine 5'-phosphate synthase: 1.96 A crystal structure in complex with 1-deoxy-D-xylulose phosphate. Biochemistry 41:11649-57 (2002) doi:10.1021/bi026292t
* Laber B et al. Vitamin B6 biosynthesis: formation of pyridoxine 5'-phosphate from 4-(phosphohydroxy)-L-threonine and 1-deoxy-D-xylulose-5-phosphate by PdxA and PdxJ protein. FEBS Lett 449:45-8 (1999) doi:10.1016/S0014-5793(99)00393-2
* Tambasco-Studart M et al. Vitamin B6 biosynthesis in higher plants. Proc Natl Acad Sci U S A 102:13687-92 (2005) doi:10.1073/pnas.0506228102
* Nagase T et al. The mll6786 gene encodes a repressor protein controlling the degradation pathway for vitamin B6 in Mesorhizobium loti. FEMS Microbiol Lett 329:116-22 (2012) doi:10.1111/j.1574-6968.2012.02510.x
